# Rcn1, reticulocalbin 1, EF-hand calcium binding domain (Macaca mulatta)

Lipid-related gene in the LIPID MAPS Proteome Database (LMP013469). Gene ID 362182. UniProt D3ZUB0.

Synonyms: Rcn;
Alternate names: reticulocalbin-1;
Map Location: 3q32
GO function: calcium ion binding (IEA)
GO process: camera-type eye development (IEA); in utero embryonic development (IEA)
GO component: endoplasmic reticulum (IEA)
Domains: EF-Hand 1, calcium-binding site; EF-hand domain; EF-hand domain pair; Rcn1